Reaction: UDP-N-acetyl-alpha-D-glucosamine:ribostamycin N-acetyl-D-glucosaminyltransferase
KEGG reaction R08900

Equation:
UDP-N-acetyl-alpha-D-glucosamine + Ribostamycin <=> UDP + 2'''-N-Acetyl-6'''-deamino-6'''-hydroxyneomycin C

Compounds:
UDP (C00015, C9H14N2O12P2)
UDP-N-acetyl-alpha-D-glucosamine (C00043, C17H27N3O17P2)
Ribostamycin (C01759, C17H34N4O10)
2'''-N-Acetyl-6'''-deamino-6'''-hydroxyneomycin C (C17587, C25H47N5O15)

Substrate-product pairs:
UDP / UDP-N-acetyl-alpha-D-glucosamine (RC00005)
Ribostamycin / 2'''-N-Acetyl-6'''-deamino-6'''-hydroxyneomycin C (RC00049)

Pathways:
Neomycin, kanamycin and gentamicin biosynthesis (map00524)
Biosynthesis of secondary metabolites (map01110)

Enzymes:
UDP-GlcNAc:ribostamycin N-acetylglucosaminyltransferase (EC 2.4.1.285)

Orthologs:
UDP-N-acetyl-D-glucosamine:ribostamycin N-acetyl-D-glucosaminyltransferase (neoK, K13556)

Cross-references:
RHEA: 33954
